Chenodeoxycholic Acid
Tetraodon, Comparative Toxicogenomics Database, MeSH D002635

Interactions in context:
- Chenodeoxycholic Acid binds to and results in increased activity of NR1H4 protein (PMID 21291553)
- Chenodeoxycholic Acid binds to and results in increased activity of NR1I2 protein (PMID 21291553)
